Class: enzyme

Ligands:
- GSK-264220A (inhibitor, irreversible inhibition; pIC50 8.9; human; PMID 19058966)
- compound 12 [PMID: 31990537] (inhibitor, inhibition; pIC50 8.3; human; PMID 31990537)

Target: lipase G, endothelial type
Family: Hydrolases & Lipases
Genes: human LIPG; mouse Lipg; rat Lipg